Reactive Oxygen Species
Bos taurus, Comparative Toxicogenomics Database, MeSH D017382

Reactive Oxygen Species results in increased phosphorylation of protein:
- MAPK1, MAPK3 (PMID 22140445)

Reactive Oxygen Species results in decreased activity of protein:
- ALPI (PMID 17705259)

Reactive Oxygen Species results in increased expression of mRNA:
- EGR1 (PMID 22140445)

Reactive Oxygen Species results in increased expression of protein:
- EGR1 (PMID 22140445)

Interactions in context:
- [ALB protein binds to Oleic Acid] which results in increased chemical synthesis of Reactive Oxygen Species (PMID 16837928)
- ALB protein results in increased chemical synthesis of Reactive Oxygen Species (PMID 16837928)
- Carbonyl Cyanide m-Chlorophenyl Hydrazone inhibits the reaction [[ALB protein binds to Oleic Acid] which results in increased chemical synthesis of Reactive Oxygen Species] (PMID 16837928)
- N,N'-bis(salicylideneamino)ethane-manganese(II) inhibits the reaction [[ALB protein binds to Oleic Acid] which results in increased chemical synthesis of Reactive Oxygen Species] (PMID 16837928)
- Rotenone inhibits the reaction [[ALB protein binds to Oleic Acid] which results in increased chemical synthesis of Reactive Oxygen Species] (PMID 16837928)
- 6-hydroxy-2,5,7,8-tetramethylchroman-2-carboxylic acid inhibits the reaction [Reactive Oxygen Species results in decreased activity of ALPI protein] (PMID 17705259)
- Ascorbic Acid inhibits the reaction [Reactive Oxygen Species results in decreased activity of ALPI protein] (PMID 17705259)
- caffeic acid inhibits the reaction [Reactive Oxygen Species results in decreased activity of ALPI protein] (PMID 17705259)
- Chlorogenic Acid inhibits the reaction [Reactive Oxygen Species results in decreased activity of ALPI protein] (PMID 17705259)
- entacapone inhibits the reaction [Reactive Oxygen Species results in decreased activity of ALPI protein] (PMID 17705259)
- mangiferin inhibits the reaction [Reactive Oxygen Species results in decreased activity of ALPI protein] (PMID 17705259)
- Melatonin inhibits the reaction [Reactive Oxygen Species results in decreased activity of ALPI protein] (PMID 17705259)
- nitecapone inhibits the reaction [Reactive Oxygen Species results in decreased activity of ALPI protein] (PMID 17705259)
- Quercetin inhibits the reaction [Reactive Oxygen Species results in decreased activity of ALPI protein] (PMID 17705259)
- Resveratrol inhibits the reaction [Reactive Oxygen Species results in decreased activity of ALPI protein] (PMID 17705259)
- Tolcapone inhibits the reaction [Reactive Oxygen Species results in decreased activity of ALPI protein] (PMID 17705259)
- RAC1 protein results in increased abundance of Reactive Oxygen Species (PMID 16150460)
- Resveratrol inhibits the reaction [RAC1 protein results in increased abundance of Reactive Oxygen Species] (PMID 16150460)
- [Hypoxanthine co-treated with XDH protein] results in increased secretion of Reactive Oxygen Species (PMID 9184692)

Effects on cell and tissue processes:
- [[Hypoxanthine co-treated with XDH protein] results in increased secretion of Reactive Oxygen Species] which results in increased apoptotic process, in CD4-Positive T-Lymphocytes, Cell Line (PMID 9184692)
- [bisphenol A results in increased detection of oxidative stress] which results in increased abundance of Reactive Oxygen Species, in Granulosa Cells, Cells, Cultured, Intracellular Space (PMID 35065199)
- [bisphenol F results in increased detection of oxidative stress] which results in increased abundance of Reactive Oxygen Species, in Granulosa Cells, Cells, Cultured, Intracellular Space (PMID 35065199)
- [bisphenol S results in increased detection of oxidative stress] which results in increased abundance of Reactive Oxygen Species, in Granulosa Cells, Cells, Cultured, Intracellular Space (PMID 35065199)
- [Lipopolysaccharides affects reactive oxygen species biosynthetic process] which results in increased abundance of Reactive Oxygen Species, in Mammary Glands, Animal, Epithelial Cells, Cell Line, Transformed (PMID 32191445)
- lixisenatide inhibits the reaction [[Lipopolysaccharides affects reactive oxygen species biosynthetic process] which results in increased abundance of Reactive Oxygen Species], in Mammary Glands, Animal, Epithelial Cells, Cell Line, Transformed (PMID 32191445)
- [bisphenol A affects reactive oxygen species metabolic process] which results in increased abundance of Reactive Oxygen Species, in Granulosa Cells, Cells, Cultured, Intracellular Space (PMID 35065199)
- [bisphenol A affects reactive oxygen species metabolic process] which results in increased abundance of Reactive Oxygen Species, in Oocytes (PMID 35052481)
- [bisphenol F affects reactive oxygen species metabolic process] which results in decreased abundance of Reactive Oxygen Species, in Spermatozoa (PMID 35052481)
- [bisphenol F affects reactive oxygen species metabolic process] which results in increased abundance of Reactive Oxygen Species, in Granulosa Cells, Cells, Cultured, Intracellular Space (PMID 35065199)
- [bisphenol S affects reactive oxygen species metabolic process] which results in decreased abundance of Reactive Oxygen Species, in Spermatozoa (PMID 35052481)
- [bisphenol S affects reactive oxygen species metabolic process] which results in increased abundance of Reactive Oxygen Species, in Granulosa Cells, Cells, Cultured, Intracellular Space (PMID 35065199)
- [Cadmium affects reactive oxygen species metabolic process] which results in increased abundance of Reactive Oxygen Species, in Kidney, Cell Line (PMID 25105504)
- [GHRH protein affects reactive oxygen species metabolic process] which results in increased abundance of Reactive Oxygen Species, in Pulmonary Artery, Endothelial Cells, Cells, Cultured (PMID 34369038)
- [Hydrogen Peroxide affects reactive oxygen species metabolic process] which results in increased abundance of Reactive Oxygen Species, in Pulmonary Artery, Endothelial Cells, Cells, Cultured (PMID 34369038)
- MitoTEMPO inhibits the reaction [[PTH protein affects reactive oxygen species metabolic process] which results in increased abundance of Reactive Oxygen Species], in Aorta, Endothelial Cells, Mitochondria (PMID 30662585)
- [Oxygen deficiency affects reactive oxygen species metabolic process] which results in increased abundance of Reactive Oxygen Species, in Aorta, Endothelial Cells, Mitochondria (PMID 30662585)
- [PTH protein affects reactive oxygen species metabolic process] which results in increased abundance of Reactive Oxygen Species, in Aorta, Endothelial Cells (PMID 30662585)
- [PTH protein affects reactive oxygen species metabolic process] which results in increased abundance of Reactive Oxygen Species, in Aorta, Endothelial Cells, Mitochondria (PMID 30662585)
- Ru 360 inhibits the reaction [[PTH protein affects reactive oxygen species metabolic process] which results in increased abundance of Reactive Oxygen Species], in Aorta, Endothelial Cells, Mitochondria (PMID 30662585)
- [somatotropin releasing hormone (1-29)amide, N-acetyl-Tyr(1),Arg(2)- affects reactive oxygen species metabolic process] which results in decreased abundance of Reactive Oxygen Species, in Pulmonary Artery, Endothelial Cells, Cells, Cultured (PMID 34369038)
- somatotropin releasing hormone (1-29)amide, N-acetyl-Tyr(1),Arg(2)- inhibits the reaction [[Hydrogen Peroxide affects reactive oxygen species metabolic process] which results in increased abundance of Reactive Oxygen Species], in Pulmonary Artery, Endothelial Cells, Cells, Cultured (PMID 34369038)
- Zinc inhibits the reaction [[Cadmium affects reactive oxygen species metabolic process] which results in increased abundance of Reactive Oxygen Species], in Kidney, Cell Line (PMID 25105504)
